Organism: Bos taurus
Type: enzyme
General function: Involved in calcium ion binding

Associated metabolites:
Calcium

Protein: PCDHA13 protein (gene PCDHA13, UniProt A6QNT5, BMDBP02720)